6-Ketoxycyclohex-1-ene-1-carboxyl-CoA (cpd06713) in ModelSEED biochemistry

formula C28H38N7O18P3S, charge -4, mass 886.0; SMILES CC(C)(COP(=O)([O-])OP(=O)([O-])OC[C@H]1O[C@@H](n2cnc3c(N)ncnc32)[C@H](O)[C@@H]1OP(=O)([O-])[O-])[C@@H](O)C(=O)NCCC(=O)NCCSC(=O)C1=CCCCC1=O; InChIKey QFOMSXVUILWRSA-TYHXJLICSA-J

Synonyms: 6-Oxocyclohex-1-ene-1-carbonyl-CoA; 6-oxocyclohex-1-ene-1-carbonyl-CoA; 6-oxocyclohex-1-ene-1-carboxyl-CoA

KEGG C09821; MetaCyc 6-OXOCYCLOHEX-1-ENE-1-CARBONYL-COA; ChEBI 76526; BiGG 6occhcoa

Formed in:
- NAD + 6-Hydroxycyclohex-1-enecarbonyl-CoA <=> NADH + H+ + 6-Ketoxycyclohex-1-ene-1-carboxyl-CoA (rxn03863, EC 1.1.1.-, 1.1.1.368)
- H+ + 3-Hydroxypimelyl-CoA => 2 H2O + 6-Ketoxycyclohex-1-ene-1-carboxyl-CoA (rxn03873, EC 3.7.1.-, 3.7.1.21)
- 6-Oxo-2-hydroxycyclohexane-1-carboxyl-CoA => H2O + 6-Ketoxycyclohex-1-ene-1-carboxyl-CoA (rxn40437)